A KEGG ortholog group

Reactions catalysed:
- dTDP-3-N,N-dimethylamino-4-oxo-2,3,6-trideoxy-L-allose <=> dTDP-L-megosamine (R11047)

Pathways:
- Polyketide sugar unit biosynthesis (map00523)
- Metabolic pathways (map01100)
- Biosynthesis of secondary metabolites (map01110)
- Biosynthesis of nucleotide sugars (map01250)

Modules:
- dTDP-L-megosamine biosynthesis (M00800)

This ortholog is dTDP-4-keto-6-deoxyhexose 4-ketoreductase.
KEGG ortholog K13322
Symbol: megDV

References:
- Useglio M et al. TDP-L-megosamine biosynthesis pathway elucidation and megalomicin a production in Escherichia coli. Appl Environ Microbiol 76:3869-77 (2010) doi:10.1128/AEM.03083-09
- Volchegursky Y et al. Biosynthesis of the anti-parasitic agent megalomicin: transformation of erythromycin to megalomicin in Saccharopolyspora erythraea. Mol Microbiol 37:752-62 (2000) doi:10.1046/j.1365-2958.2000.02059.x
